Arsenic
Tigriopus japonicus, Comparative Toxicogenomics Database, MeSH D001151

Arsenic results in increased activity of protein:
- GSR (PMID 25058597)

Arsenic results in increased expression of mRNA:
- HSPB6 (PMID 25058597)

Effects on cell and tissue processes:
- Arsenic results in increased glutathione biosynthetic process (PMID 25058597)
- Arsenic results in increased glutathione peroxidase activity (PMID 25058597)
- Arsenic results in increased glutathione transferase activity (PMID 25058597)
- Arsenic results in increased reactive oxygen species metabolic process (PMID 25058597)
- Arsenic results in increased superoxide dismutase activity (PMID 25058597)
